Regulog: MurR - Enterobacteriales
Species: Enterobacteriales
Database: RegPrecise 3
Biological process: N-acetylmuramate utilization
Effector: N-acetylmuramate-6-phosphate
Regulator family: RpiR
Regulator type: Transcription factor
Regulation mode: repressor (activator)
Genomes: Citrobacter koseri ATCC BAA-895 (3 genes); Escherichia coli str. K-12 substr. MG1655 (4 genes); Proteus mirabilis HI4320 (1 genes)
Most common sites: GGAATATATGATTCC, GGAATCATATATTCC, GGAATTAATGATTCC, GGGATATATGATTCC, GGAATCATATATCCC, GGAATAAATTATTTC

Regulated gene orthologs, most conserved first:
- murR (Transcriptional regulator, RpiR family): 3 of 3 genomes (CKO_00363, b2427, PMI2814)
- murQ (N-acetylmuramic acid 6-phosphate etherase (EC 4.2.-.-)): 1 of 3 genomes (b2428)
- murP (N-acetylmuramic acid transport PTS system): 1 of 3 genomes (b2429)
- yfeW (putative periplasmic esterase): 1 of 3 genomes (b2430)
